# Xanthosine
KEGG compound C01762

Properties
- Formula: C10H12N4O6
- Exact mass: 284.0757
- Mol weight: 284.23

Reactions
- Xanthosine + H2O <=> Xanthine + D-Ribose (R02143, EC 3.2.2.1)
- Guanosine + H2O <=> Xanthosine + Ammonia (R02145, EC 3.5.4.15)
- Xanthosine + Orthophosphate <=> Xanthine + alpha-D-Ribose 1-phosphate (R02297, EC 2.4.2.1, 2.4.2.-)
- Xanthosine 5'-phosphate + H2O <=> Xanthosine + Orthophosphate (R02719, EC 3.1.3.5)
- S-Adenosyl-L-methionine + Xanthosine <=> S-Adenosyl-L-homocysteine + 7-Methylxanthosine (R07917, EC 2.1.1.158)

Pathways
- Purine metabolism (map00230)
- Caffeine metabolism (map00232)
- Biosynthesis of alkaloids derived from histidine and purine (map01065)
- Metabolic pathways (map01100)
- Biosynthesis of secondary metabolites (map01110)
- Nucleotide metabolism (map01232)
- ABC transporters (map02010)

Classification
- Phytochemical compounds > Alkaloids > Others > Purine alkaloids

Cross-references
- CAS: 146-80-5
- PubChem: 4895
- ChEBI: 18107
- KNApSAcK: C00007222
- PDB-CCD: 4UO[PDBj]
- J-GLOBAL: J9.367J
